ACE (angiotensin I converting enzyme)
Homo sapiens, PhosphoSitePlus regulatory sites

Protein type: EC 3.4.15.1; Membrane protein, integral; Protease
UniProt: P12821

Modified sites with a known effect (1):
- S1299 phosphorylation: SHGPQFGsEVELRHS | function: protein degradation; molecular association, regulation; intracellular localization; phosphorylation | process: exocytosis, altered; transcription, induced | protein binding: ACE (induced); MYH9 (induced) | other binding: DNA (induced) | PMID 12386153; 14615289; 15569856; 16186248; 16476786; 21901117
